4,8-dihydroxycasbene (cpd39143) in ModelSEED biochemistry

formula C20H32O2, charge 0; SMILES C/C1=C\CC(O)/C(C)=C/CC(O)/C(C)=C/[C@@H]2[C@H](CC1)C2(C)C; InChIKey GJAXTHSJTDLRTP-YTHUXUQLSA-N

ChEBI 157601

Formed in:
- O2 + 8-hydroxycasbene + reduced [NADPH--hemoprotein reductase] <=> H2O + H+ + 4,8-dihydroxycasbene + oxidized [NADPH--hemoprotein reductase] (rxn55900)
- O2 + 4-hydroxycasbene + reduced [NADPH--hemoprotein reductase] <=> H2O + H+ + 4,8-dihydroxycasbene + oxidized [NADPH--hemoprotein reductase] (rxn55901)
Consumed in:
- O2 + 4,8-dihydroxycasbene + reduced [NADPH--hemoprotein reductase] <=> H2O + H+ + 4,5,8-trihydroxycasbene + oxidized [NADPH--hemoprotein reductase] (rxn56223)